Acetyl-CoA biosynthesis in Phytoplasma mali (strain AT)

Class: Metabolic intermediate biosynthesis

Sub-pathway: acetyl-CoA from acetate
Step 1 of 2: Acetate kinase, gene ackA (ATP_00319), UniProt B3QZW9, EC 2.7.2.1
  acetate + ATP = acetyl phosphate + ADP [RHEA:11352]
  Cofactors: Mg(2+), Mn(2+)
  Location: Cytoplasm
  Function: Catalyzes the formation of acetyl phosphate from acetate and ATP. Can also catalyze the reverse reaction.
  Evidence for the pathway: by sequence model
